MGAT4C: pathway-derived functional interactions
Reactome functional interaction network. Organism: Homo sapiens.

MGAT4C is functionally linked, without direction, to [same reaction] FUT8, MGAT5.